MNXR119170: reaction in the MetaNetX namespace

Reaction: (Z)-2-aminobutenoic acid + H(+) + succinate = O-succinyl-L-homoserine
Mass and charge balanced.
Compounds:
- (Z)-2-aminobutenoic acid (MNXM1368149; chebi:18820), C4H7NO2, charge 0, SMILES C/C=C(\N)C(=O)O
- H(+) (MNXM1; mnx:PROTON), H, charge 1, SMILES [H+]
- succinate (MNXM25; chebi:30031), C4H4O4, charge -2, SMILES O=C([O-])CCC(=O)[O-]
- O-succinyl-L-homoserine (MNXM820; chebi:57661), C8H12NO6, charge -1, SMILES [NH3+][C@@H](CCOC(=O)CCC(=O)[O-])C(=O)[O-]

The same reaction in each source database:
- MetaCyc RXN-15147: O-succinyl-L-homoserine => succinate + (Z)-2-aminobutenoate + H+
- ModelSEED rxn40741: O-Succinyl-L-homoserine = Succinate + H+ + 2-Aminobut-2-enoate
